Pathway figure: ZnONPs disrupt lysosome activity and impair autophagic flux to facilitate exosome secretion in keratinocytes and macrophages
Paper: Zinc oxide nanoparticles exacerbate skin epithelial cell damage by upregulating pro-inflammatory cytokines and exosome secretion in M1 macrophages following UVB irradiation-induced skin injury. Bour-Jr Wang, et al. Part Fibre Toxicol. 2024;21(NA). PMC10900617, F8
Possible Homo sapiens genes, matched automatically to the figure's text: NLRP3, TLR1, TLR3

Caption: ZnONPs disrupt lysosome activity and impair autophagic flux to facilitate exosome secretion in keratinocytes and macrophages. Under UVB exposure, ZnONPs lead to autophagosome accumulation and lysosome dysfunction, which activate the NLRP3 inflammasome and enhance the release of exosomes by HaCaT cells. Moreover, exosomes secreted by HaCaT cells stimulated M1 macrophage activation, and further exposure to ZnONPs upregulated the NFκB signaling pathway and NLRP3 inflammasome-autophagy-exosomal pathway. Cytokines and exosomes released from macrophages further accelerated inflammatory responses in keratinocytes, which affected UVB-induced skin injury
